# Slc1a6 (solute carrier family 1 member 6)

Organism: Rattus norvegicus
Source: PhosphoSitePlus regulatory sites

Modified sites with a known effect (1):
- T40 phosphorylation: RTRLRLQtMTREHVR | function: intracellular localization | PMID 17442044

Protein type: Membrane protein, integral; Membrane protein, multi-pass; Transporter; Transporter, SLC family
UniProt: O35921
